enabled by YAR035C-A Scer
GO-CAM causal activity model. Organism: Saccharomyces cerevisiae S288C.

Activities:
1. activity of YAR035C-A [GO_REF:0000015]
   occurs in: mitochondrion [PMID 32034123]
   part of: biological_process [GO_REF:0000015]
Other statements:
- YAR035C-A (located in mitochondrion) [PMID 32034123]

Gene products: YAR035C-A